Regulog: Cobalamin - Thermotogales
Species: Thermotogales
Database: RegPrecise 3
Biological process: Cobalamin biosynthesis
Effector: Adenosylcobalamin
Regulator family: RF00174
Regulator type: RNA regulatory element
Genomes: Thermotoga sp. RQ2 (3 genes); Thermotoga maritima MSB8 (3 genes); Thermotoga neapolitana DSM 4359 (3 genes); Fervidobacterium nodosum Rt17-B1 (14 genes); Thermotoga petrophila RKU-1 (3 genes); Thermosipho melanesiensis BI429 (35 genes); Petrotoga mobilis SJ95 (3 genes); Thermotoga lettingae TMO (12 genes); Thermosipho africanus TCF52B (32 genes); Thermotogales bacterium TBF 19.5.1 (3 genes); Thermotoga naphthophila RKU-10 (3 genes)

Regulated gene orthologs, most conserved first:
- btuF (Vitamin B12 ABC transporter, B12-binding component BtuF): 11 of 11 genomes (TRQ2_0867, TM0080, CTN_0612, Fnod_0257, Tpet_0844, Tmel_0038, Pmob_0038, Tlet_1275, THA_254, Kole_1602, Tnap_0710)
- btuC (Vitamin B12 ABC transporter, permease component BtuC): 11 of 11 genomes (TRQ2_0868, TM0079, CTN_0613, Fnod_0256, Tpet_0845, Tmel_0039, Pmob_0039, Tlet_1274, THA_255, Kole_1601, Tnap_0709)
- btuD (Vitamin B12 ABC transporter, ATPase component BtuD): 8 of 11 genomes (TRQ2_0869, TM0078, CTN_0614, Tpet_0846, Pmob_0040, Tlet_1273, Kole_1600, Tnap_0708)
- cobT (Nicotinate-nucleotide--dimethylbenzimidazole phosphoribosyltransferase (EC 2.4.2.21)): 4 of 11 genomes (Fnod_1365, Tmel_0695, Tlet_1236, THA_1046)
- cobU (Adenosylcobinamide-phosphate guanylyltransferase (EC 2.7.7.62)): 4 of 11 genomes (Fnod_1366, Tmel_0855, Tlet_1237, THA_1045)
- cobS (Cobalamin synthase): 4 of 11 genomes (Fnod_1368, Tmel_0857, Tlet_1239, THA_1043)
- cbiB (Adenosylcobinamide-phosphate synthase): 4 of 11 genomes (Fnod_1370, Tmel_0859, Tlet_1240, THA_1041)
- cobD (L-threonine 3-O-phosphate decarboxylase (EC 4.1.1.81)): 4 of 11 genomes (Fnod_1371, Tmel_0860, Tlet_1241, THA_1040)
- btuR (Cob(I)alamin adenosyltransferase (EC 2.5.1.17)): 4 of 11 genomes (Fnod_1373, Tmel_0861, Tlet_1242, THA_1039)
- sucC (Succinyl-CoA ligase [ADP-forming] beta chain (EC 6.2.1.5)): 3 of 11 genomes (Fnod_1378, Tmel_1870, Tlet_1461)
- sucD (Succinyl-CoA ligase [ADP-forming] alpha chain (EC 6.2.1.5)): 3 of 11 genomes (Fnod_1379, Tmel_1871, Tlet_1462)
- cbiP (Cobyric acid synthase): 3 of 11 genomes (Fnod_1369, Tmel_0858, THA_1042)
- cbiX (Sirohydrochlorin cobaltochelatase (EC 4.99.1.3)): 2 of 11 genomes (Tmel_0696, THA_1066)
- cbiC (Cobalt-precorrin-8x methylmutase (EC 5.4.1.2)): 2 of 11 genomes (Tmel_0697, THA_1067)
- cbiD (Cobalt-precorrin-6 synthase, anaerobic): 2 of 11 genomes (Tmel_0698, THA_1068)
- cbiE (Cobalt-precorrin-6y C5-methyltransferase (EC 2.1.1.-)): 2 of 11 genomes (Tmel_0699, THA_1069)
- cbiT (Cobalt-precorrin-6y C15-methyltransferase [decarboxylating] (EC 2.1.1.-)): 2 of 11 genomes (Tmel_0700, THA_1070)
- cbiL (Cobalt-precorrin-2 C20-methyltransferase (EC 2.1.1.130)): 2 of 11 genomes (Tmel_0701, THA_1071)
- cbiF (Cobalt-precorrin-4 C11-methyltransferase (EC 2.1.1.133)): 2 of 11 genomes (Tmel_0702, THA_1072)
- cbiG (Cobalamin biosynthesis protein CbiG): 2 of 11 genomes (Tmel_0703, THA_1073)
- cbiH (Cobalt-precorrin-3b C17-methyltransferase): 2 of 11 genomes (Tmel_0704, THA_1074)
- cbiJ (Cobalt-precorrin-6x reductase (EC 1.3.1.54)): 2 of 11 genomes (Tmel_0705, THA_1075)
- cysG (cobA): 2 of 11 genomes (Tmel_0708, THA_1078)
- hemB (Porphobilinogen synthase (EC 4.2.1.24)): 2 of 11 genomes (Tmel_0709, THA_1079)
- cysG1 (Precorrin-2 oxidase (EC 1.3.1.76) / Sirohydrochlorin ferrochelatase (EC 4.99.1.4)): 2 of 11 genomes (Tmel_0710, THA_1080)
- hemL (Glutamate-1-semialdehyde aminotransferase (EC 5.4.3.8)): 2 of 11 genomes (Tmel_0711, THA_1081)
- cbiM (Substrate-specific component CbiM of cobalt ECF transporter): 2 of 11 genomes (Tmel_0712, THA_1082)
- cbiN (Additional substrate-specific component CbiN of cobalt ECF transporter): 2 of 11 genomes (Tmel_0713, THA_1083)
- cbiQ (Transmembrane component CbiQ of energizing module of cobalt ECF transporter): 2 of 11 genomes (Tmel_0714, THA_1084)
- cbiO (ATPase component CbiO of energizing module of cobalt ECF transporter): 2 of 11 genomes (Tmel_0715, THA_1085)
- Fnod_1372 (Putative ATP binding protein): 1 of 11 genomes (Fnod_1372)
- Tmel_0716 (Putative ATP binding protein): 1 of 11 genomes (Tmel_0716)
- hemA (Glutamyl-tRNA reductase (EC 1.2.1.70)): 1 of 11 genomes (THA_1076)
- hemC (Porphobilinogen deaminase (EC 2.5.1.61)): 1 of 11 genomes (THA_1077)
- THA_1086 (Putative ATP binding protein): 1 of 11 genomes (THA_1086)
